EC 1.1.1.76: (S,S)-butanediol dehydrogenase (BRENDA) (part 1 of 2)
Reaction: (2S,3S)-butane-2,3-diol + NAD+ = (S)-acetoin + NADH + H+
Class: Oxidoreductases > Acting on the CH-OH group of donors > With NAD+ or NADP+ as acceptor
Synonyms: (2R,3R)-2,3-BDH, (2R,3R)-2,3-butanediol dehydrogenase, (2S, 3S)-BDH, (2S, 3S)-butanediol dehydrogenase, (S,S)-2,3-BDH, (S,S)-2,3-butanediol dehydrogenase, (S,S)-butanediol dehydrogenase, 2,3-BDH, 2,3-butanediol dehydrogenase, acetoin(diacetyl) reductase, AdR, ADS1, ARA1, BDH, budC, ButA, L(+)-2,3-butanediol dehydrogenase (L-acetoin forming), L-(2S,3S)-butanediol dehydrogenase, L-BDH, L-butanediol dehydrogenase, LBDH, mbdh, meso-2,3-butanediol dehydrogenase, More, S-2,3-butanediol dehydrogenase
BRENDA pathways: acetoin degradation
KEGG pathways: Biosynthesis of secondary metabolites; Butanoate metabolism; Microbial metabolism in diverse environments
MetaCyc pathways: (S,S)-butanediol biosynthesis; (S,S)-butanediol degradation; butanol and isobutanol biosynthesis (engineered); meso-butanediol biosynthesis I; meso-butanediol biosynthesis II; propane degradation I; propane degradation II; pyruvate fermentation to (R)-acetoin I; pyruvate fermentation to (S)-acetoin; pyruvate fermentation to butanol I; pyruvate fermentation to butanol II (engineered)

Protein:
- Saccharomyces cerevisiae, Corynebacterium glutamicum, Bacillus licheniformis, Corynebacterium glutamicum JCM 18229, Serratia sp. T241, Pseudomonas aeruginosa, Pseudomonas aeruginosa 1C, Pseudomonas aeruginosa ATCC 15692, Pseudomonas aeruginosa CIP 104116, Pseudomonas aeruginosa DSM 22644, Pseudomonas aeruginosa JCM 14847, Pseudomonas aeruginosa LMG 12228, Pseudomonas aeruginosa PRS 101, Paenibacillus brasilensis, Paenibacillus brasilensis PB24 [Gonzalez 2010, Shimegi 2014, Xu 2016, Jojima 2015, Shimegi 2015, Wang 2013, Guo 2016, Liu 2018, Dias 2018]
- ATCC 11439; Aeromonas hydrophila [Taylor 1960]
- ATCC 842; Paenibacillus polymyxa [Taylor 1960]
- ATCC 8724, formerly known as Aerobacter aerogenes; Klebsiella pneumoniae [Voloch 1983]
- ATCC 8724, glucose-grown cells contain L-2,3-butanediol dehydrogenase; Klebsiella aerogenes [Taylor 1960]
- C-1012; Corynebacterium glutamicum, Corynebacterium glutamicum C-1012 [Ui 1984b, Ui 1984c, Ui 2001, Otagiri 2001, Takusagawa 2001]
- Ford strain; Bacillus subtilis, Bacillus subtilis Ford [Taylor 1960]
- IAM 1022; Serratia marcescens, Serratia marcescens IAM 1022 [Ui 1984c]
- IAM 1063; Klebsiella pneumoniae, Klebsiella pneumoniae IAM 1063 [Ui 1984a, Ui 1984c]
- IAM 1189; Paenibacillus polymyxa, Paenibacillus polymyxa IAM 1189 [Ui 1984c]
- OC-2; Saccharomyces cerevisiae, Saccharomyces cerevisiae OC-2 [Ui 1984c]
- lacks 2,3-butanediol dehydrogenase; no activity in Pseudomonas sp., no activity in Pseudomonas sp. s4 [Ui 1984c]
- ads1 (W8VSK8); Mycobacterium sp. [Takeda 2014]
- budC (Q48436); Klebsiella pneumoniae [Pu 2017]
- budC (Q9ZNN8); Corynebacterium glutamicum [Otagiri 2010]
- M4N626; Rhodococcus erythropolis, Rhodococcus erythropolis WZ010 [Wang 2014]

Natural substrates and products:
- (2R,3S)-butane-2,3-diol + NAD+ <=> (3R)-acetoin + NADH + H+; Klebsiella pneumoniae [Pu 2017]
- (2S)-acetoin + NADH + H+ <=> (2S,3S)-butane-2,3-diol + NAD+; Corynebacterium glutamicum, Corynebacterium glutamicum JCM 18229 [Jojima 2015]
- (2S,3S)-butane-2,3-diol + NAD+ -> (S)-acetoin + NADH + H+; Serratia sp. T241, Pseudomonas aeruginosa, Pseudomonas aeruginosa ATCC 15692, Pseudomonas aeruginosa 1C, Pseudomonas aeruginosa PRS 101, Pseudomonas aeruginosa DSM 22644, Pseudomonas aeruginosa CIP 104116, Pseudomonas aeruginosa LMG 12228, Pseudomonas aeruginosa JCM 14847 [Guo 2016, Liu 2018]
- (2S,3S)-butane-2,3-diol + NAD+ <=> (2S)-acetoin + NADH + H+; Corynebacterium glutamicum, Corynebacterium glutamicum JCM 18229 [Shimegi 2014, Jojima 2015, Shimegi 2015, Wang 2013]
- (2S,3S)-butane-2,3-diol + NAD+ <=> (2S)-acetoin + NADH + H+ (100% activity); Bacillus licheniformis [Xu 2016]
- (2S,3S)-butane-2,3-diol + NAD+ <=> (S)-acetoin + NADH + H+; Klebsiella pneumoniae [Pu 2017]
- (2S,3S)-butane-2,3-diol + NAD+ <=> (S)-acetoin + NADH + H+ (the enzyme displayed absolute stereospecificity in the reduction of diacetyl to (2S,3S)-2,3-butanediol via (S)-acetoin. Physiological role in favor of (2S,3S)-2,3-butanediol formation); Rhodococcus erythropolis [Wang 2014]

Substrates and products:
- although the gene encoding (S,S)-2,3-butanediol dehydrogenase is found in the genome of Paenibacillus brasilensis strain PB24, only R,R-2,3-butanediol ((R,R)-2,3-butanediol dehydrogenase, EC 1.1.1.4) and meso-2,3-butanediol are detected by gas chromatography under the growth conditions (modified YEPD medium, pH 6.3, 32°C, up to 72 h); Paenibacillus brasilensis, Paenibacillus brasilensis PB24 [Dias 2018]
- enzyme shows activity as a reductase specific for (S)-acetoin, EC 1.1.1.76, and both diacetyl reductase (EC 1.1.1.304) and NAD+-dependent alcohol dehydrogenase (EC 1.1.1.1) activities; Mycobacterium sp. [Takeda 2014]
- meso-2,3-BDH from Serratia sp. T241 exhibits higher catalytic efficiency compared with the meso-2,3-BDHs from Klebsiella pneumoniae strain XJ-Li and Serratia marcescens strain H30. No activity is detected for (2R,3R)-2,3-BD as substrate by meso-2,3-BDH, but meso-2,3-BDH from Serratia sp. T241 can efficiently convert (2S,3S)-2,3-BD and meso-2,3-BD into (3S)-acetoin and (3R)-acetoin, respectively; Serratia sp. T241 [Guo 2016]
- no activity with (2R,3R)-butane-2,3-diol and (2R,3S)-butane-2,3-diol, and no activity with 1,3-butanediol, 1,2-pentanediol, 1,3-propanediol, and glycerol in the oxidation reaction. No activity with 2,4-pentanedione, butanone, 2,5-hexanedione, and 1,3-dihydroxypropanone in the reduction reaction. Substrate specificity, overview. (2S,3S)-2,3-BDH reduces diacetyl into (3S)-acetoin and (2S,3S)-2,3-BD, while racemic acetoin is reduced to form (2S,3S)-2,3-BD and meso-2,3-BD; Pseudomonas aeruginosa, Pseudomonas aeruginosa ATCC 15692, Pseudomonas aeruginosa 1C, Pseudomonas aeruginosa PRS 101, Pseudomonas aeruginosa DSM 22644, Pseudomonas aeruginosa CIP 104116, Pseudomonas aeruginosa LMG 12228, Pseudomonas aeruginosa JCM 14847 [Liu 2018]
- not: meso-butanediol, D-butanediol, 2-butanol, 1,2-propanediol, ethanol, acetol, 1,2-butanediol, 1,3-butanediol, n-butanol, n-propanol, D-acetoin, acetol, dihydroxyacetone, 2,4-pentanedione; Corynebacterium glutamicum, Corynebacterium glutamicum C-1012 [Takusagawa 2001]
- the enzyme accepts a broad range of substrates including aliphatic and aryl alcohols, aldehydes, and ketones, overview. No activity with 4-chloroacetophenone, (R)-1-phenylethanol, and (2R,3R)-2,3-butanediol, poor activity with 3-methyl-2-acetophenone, 4-bromoacetophenone, 2-bromoacetophenone, benzaldehyde, and isophorone; Rhodococcus erythropolis, Rhodococcus erythropolis WZ010 [Wang 2014]
- the enzyme shows no activity toward racemic acetoin in the presence of NAD+ as well as no activity with NADPH, 1,4-butanediol, 2,5-hexanedione, 2,4-pentanedione, 2-butanone, methanol, mannitol, and glycerol; Bacillus licheniformis [Xu 2016]
- the meso-2,3-butanediol dehydrogenase from Klebsiella pneumoniae is active with meso-2,3-butanediol, but also with (2S,3S)-butane-2,3-diol converting them to (3R)-acetoin and (3S)-acetoin, respectively. Additionally the enzyme also has diacetyl reductase [(S)-acetoin forming] activity (EC 1.1.1.304); Klebsiella pneumoniae [Pu 2017]
- (2R,3S)-butane-2,3-diol + NAD+ <=> (3R)-acetoin + NADH + H+ (preferred substrate); Klebsiella pneumoniae [Pu 2017]
- (2S)-acetoin + NADH + H+ <=> (2S,3S)-butane-2,3-diol + NAD+; Corynebacterium glutamicum [Wang 2013]
- (2S)-acetoin + NADH + H+ <=> (2S,3S)-butane-2,3-diol + NAD+ (97% activity compared to diacetyl); Bacillus licheniformis [Xu 2016]
- (2S,3S)-2,3-butanediol + NAD+ -> (3S)-acetoin + NADH + H+; Corynebacterium glutamicum [Otagiri 2010]
- (2S,3S)-2,3-butanediol + NAD+ <=> (R,S)-acetoin + NADH + H+ (product: selective catalysis of S,S- and meso-butanediol, but not R,R-butanediol); Mycobacterium sp. [Takeda 2014]
- (2S,3S)-butane-2,3-diol + NAD+ -> (S)-acetoin + NADH + H+ (stereoselective interconversion); Pseudomonas aeruginosa, Pseudomonas aeruginosa ATCC 15692, Pseudomonas aeruginosa 1C, Pseudomonas aeruginosa PRS 101, Pseudomonas aeruginosa DSM 22644, Pseudomonas aeruginosa CIP 104116, Pseudomonas aeruginosa LMG 12228, Pseudomonas aeruginosa JCM 14847 [Liu 2018]
- (2S,3S)-butane-2,3-diol + NAD+ <=> (S)-acetoin + NADH + H+ (the enzyme displays absolute stereospecificity in the reduction of diacetyl to (2S,3S)-2,3-butanediol via (S)-acetoin. Under the optimized conditions, the activity of diacetyl reduction is 11.9fold higher than that of (2S,3S)-2,3-butanediol oxidation); Rhodococcus erythropolis [Wang 2014]
- (R,R)-butane-2,3-diol + NAD+ -> ?; Bacillus licheniformis [Xu 2016]
- (R,S)-acetoin + NADH + H+ <=> (2S,3S)-2,3-butanediol + meso-2,3-butanediol + NAD+; Mycobacterium sp. [Takeda 2014]
- (R,S)-acetoin + NADPH <=> (2S,3S)-2,3-butanediol + meso-2,3-butanediol + NADP+ (product: Ara1p is selective toward the acetoin carbonyl group, leading to an S-alcohol); Saccharomyces cerevisiae [Gonzalez 2010]
- (S)-1-phenylethanol + NAD+ <=> acetophenone + NADH + H+; Rhodococcus erythropolis [Wang 2014]
- (S,S)-butane-2,3-diol + NAD+ -> L-acetoin + NADH + H+; Corynebacterium glutamicum, Corynebacterium glutamicum C-1012 [Otagiri 2001]
- 1,2-propanediol + NAD+ -> ? (0.57% activity compared to (2S,3S)-butane-2,3-diol); Bacillus licheniformis [Xu 2016]
- 1,2-propanediol + NAD+ -> ? + NADH + H+; Rhodococcus erythropolis [Wang 2014]
- 1,3-dihydroxyacetone + NADH + H+ -> ? (low activity with 30 mM); Corynebacterium glutamicum, Corynebacterium glutamicum JCM 18229 [Jojima 2015]
- 1-butanol + NAD+ -> butanal + NADH + H+; Rhodococcus erythropolis, Rhodococcus erythropolis WZ010 [Wang 2014]
- 1-hydroxy-2-butanone + NADH + H+ -> ? + NAD+; Pseudomonas aeruginosa, Pseudomonas aeruginosa ATCC 15692, Pseudomonas aeruginosa 1C, Pseudomonas aeruginosa PRS 101, Pseudomonas aeruginosa DSM 22644, Pseudomonas aeruginosa CIP 104116, Pseudomonas aeruginosa LMG 12228, Pseudomonas aeruginosa JCM 14847 [Liu 2018]
- 1-phenylpropanol + NAD+ -> 1-phenylpropan-1-one + NADH + H+; Rhodococcus erythropolis [Wang 2014]
- 2 diacetyl + 2 NADH + 2 H+ -> (3S)-acetoin + (2S,3S)-butane-2,3-diol + NAD+; Pseudomonas aeruginosa [Liu 2018]
- 2 rac acetoin + 2 NADH + 2 H+ -> (2S,3S)-butane-2,3-diol + (2R,3S)-butane-2,3-diol + 2 NAD+; Pseudomonas aeruginosa [Liu 2018]
- 2,2,2-trifluoroacetophenone + NADH + H+ -> ? + NAD+; Rhodococcus erythropolis [Wang 2014]
- 2,3-hexanedione + NADH + H+ -> ? (66% activity compared to diacetyl); Bacillus licheniformis [Xu 2016]
- 2,3-pentandione + NADH + H+ -> ? + NAD+; Pseudomonas aeruginosa [Liu 2018]
- 2,3-pentanedione + NADH + H+ -> ? (69% activity compared to diacetyl); Bacillus licheniformis [Xu 2016]
- 2,3-pentanedione + NADH + H+ <=> ? (7% activity in comparison to L-acetoin); Corynebacterium glutamicum, Corynebacterium glutamicum C-1012 [Takusagawa 2001]
- 2-butanol + NAD+ -> 2-butanone + NADH + H+; Rhodococcus erythropolis, Rhodococcus erythropolis WZ010 [Wang 2014]
- 2-butanol + NAD+ => 2-butanone + NADH + H+; Pseudomonas aeruginosa, Pseudomonas aeruginosa ATCC 15692, Pseudomonas aeruginosa 1C, Pseudomonas aeruginosa PRS 101, Pseudomonas aeruginosa DSM 22644, Pseudomonas aeruginosa CIP 104116, Pseudomonas aeruginosa LMG 12228, Pseudomonas aeruginosa JCM 14847 [Liu 2018]
- 2-pentanol + NAD+ -> 2-pentanone + NADH + H+; Rhodococcus erythropolis, Rhodococcus erythropolis WZ010 [Wang 2014]
- 3,4-hexanedione + NADH + H+ -> ? (10% activity compared to diacetyl); Bacillus licheniformis [Xu 2016]
- butane-1,2-diol + NAD+ -> ? + NADH + H+; Pseudomonas aeruginosa [Liu 2018]
- cyclohexanol + NAD+ -> cyclohexanone + NADH + H+; Rhodococcus erythropolis, Rhodococcus erythropolis WZ010 [Wang 2014]
- diacetyl + NADH + H+ -> (2S)-acetoin + NAD+; Corynebacterium glutamicum [Wang 2013]
- diacetyl + NADH + H+ -> (2S)-acetoin + NAD+ (100% activity); Bacillus licheniformis [Xu 2016]
- diacetyl + NADH + H+ <=> ? (35% activity in comparison to L-acetoin); Corynebacterium glutamicum [Takusagawa 2001]
- diacetyl + NADH -> L-acetoin + NAD+ (also reduction of 2,3-pentanedione); Corynebacterium glutamicum, Corynebacterium glutamicum C-1012 [Takusagawa 2001]
- diacetyl + NADH => L-acetoin + NAD+; Klebsiella pneumoniae, Klebsiella pneumoniae IAM 1063 [Ui 1984a]
- ethyl pyruvate + NADH + H+ -> ? + NAD+; Rhodococcus erythropolis [Wang 2014]
- glyceraldehyde + NADH + H+ -> ? (low activity with 30 mM); Corynebacterium glutamicum, Corynebacterium glutamicum JCM 18229 [Jojima 2015]
- isopropanol + NAD+ -> isopropanal + NADH + H+; Rhodococcus erythropolis [Wang 2014]
- L-acetoin + NADH + H+ -> (S,S)-butanediol + NAD+ (To confirm the high production of enzyme, the conversion of L-acetoin, in a racemic mixture, to L-2,3-butanediol is studied. 0.37% L-2,3-butanediol is formed from 1% L-acetoin added to the culture.); Corynebacterium glutamicum, Corynebacterium glutamicum C-1012 [Ui 2001]
- L-acetoin + NADH + H+ <=> (S,S)-butane-2,3-diol + NAD+ (100% activity); Corynebacterium glutamicum [Takusagawa 2001]
- L-acetoin + NADH -> L-2,3-butanediol (stereoisomeric specificity for hydroxyl group in L configuration); Klebsiella aerogenes, Aeromonas hydrophila [Taylor 1960]
- L-acetoin + NADH <=> L-2,3-butanediol; Klebsiella pneumoniae, Klebsiella pneumoniae IAM 1063 [Ui 1984a, Ui 1984c, Voloch 1983]
- L-acetoin + NADH <=> L-2,3-butanediol (exhibits marked sequence similarity and common functionally conserved sequence with meso-enzyme); Corynebacterium glutamicum, Corynebacterium glutamicum C-1012 [Ui 2001]
- L-acetoin + NADH <=> L-2,3-butanediol (in presence of adequate amounts of NAD+ and hydrazine and in an alkaline condition acetoin formation is much in favour, acetoin concentrations have no appreciable influence on dehydrogenation of L-butanediol); Corynebacterium glutamicum, Corynebacterium glutamicum C-1012 [Ui 1984b]
- L-acetoin + NADH <=> L-2,3-butanediol (no oxidadion of several alcohols); Corynebacterium glutamicum, Corynebacterium glutamicum C-1012 [Takusagawa 2001]
- L-acetoin + NADH <=> L-2,3-butanediol (reaction dependent of substrate concentration, incubation time, glucose addition, aeration); Corynebacterium glutamicum, Corynebacterium glutamicum C-1012 [Ui 1984c]
- L-acetoin + NADH <=> L-2,3-butanediol (short chain dehydrogenase reductase family); Corynebacterium glutamicum, Corynebacterium glutamicum C-1012 [Ui 2001, Takusagawa 2001]
- meso-2,3-butanediol + NAD+ -> acetoin + NADH (poor substrate); Corynebacterium glutamicum [Otagiri 2010]
- meso-2,3-butanediol + NAD+ <=> (R,S)-acetoin + NADH + H+ (product: selective catalysis of S,S- and meso-butanediol, but not R,R-butanediol); Mycobacterium sp. [Takeda 2014]
- n-butanal + NADH + H+ -> ? + NAD+; Pseudomonas aeruginosa [Liu 2018]
- propane-1,2-diol + NAD+ -> ? + NADH + H+; Pseudomonas aeruginosa [Liu 2018]

Cofactors:
- NAD+; Klebsiella pneumoniae, Corynebacterium glutamicum, Bacillus licheniformis, Serratia sp. T241, Pseudomonas aeruginosa, Paenibacillus brasilensis [Ui 1984a, Ui 1984b, Ui 1984c, Voloch 1983, Ui 2001, Otagiri 2001, Takusagawa 2001, Shimegi 2014, Xu 2016, Jojima 2015, Shimegi 2015, Wang 2013, Guo 2016, Liu 2018, Dias 2018, Pu 2017]
- NAD+ (coenzyme binding motif T11G12XXXG16XG18 is conserved in the N-terminal region); Rhodococcus erythropolis [Wang 2014]
- NADH; Klebsiella pneumoniae, Corynebacterium glutamicum, Bacillus licheniformis, Pseudomonas aeruginosa, Paenibacillus brasilensis [Ui 1984a, Ui 1984b, Ui 1984c, Voloch 1983, Ui 2001, Takusagawa 2001, Xu 2016, Liu 2018, Dias 2018, Pu 2017]

Metals and ions:
- no significant changes in enzyme activity with 5 mM Ni2+, Zn2+ and Cd2+; Corynebacterium glutamicum [Takusagawa 2001]
- not influenced by Ni2+, Ba2+, Li+, Ca2+, and Na+; Bacillus licheniformis [Xu 2016]
- Ba2+; Corynebacterium glutamicum [Takusagawa 2001]
- Ba2+ (Ba2+, Ca2+, Mn2+, Mg2+, and Co2+ activate the enzyme 1.6-1.8fold at a concentration of 5 mM); Corynebacterium glutamicum [Takusagawa 2001]
- Ca2+; Corynebacterium glutamicum [Takusagawa 2001]
- Ca2+ (Ba2+, Ca2+, Mn2+, Mg2+, and Co2+ activate the enzyme 1.6-1.8fold at a concentration of 5 mM); Corynebacterium glutamicum [Takusagawa 2001]
- Co2+; Corynebacterium glutamicum [Takusagawa 2001]
- Co2+ (Ba2+, Ca2+, Mn2+, Mg2+, and Co2+ activate the enzyme 1.6-1.8fold at a concentration of 5 mM); Corynebacterium glutamicum [Takusagawa 2001]
- Co2+ (slight activation); Bacillus licheniformis [Xu 2016]
- Fe2+ (increased acetoin production); Corynebacterium glutamicum [Ui 1984c]
- Mg2+; Corynebacterium glutamicum [Takusagawa 2001]
- Mg2+ (Ba2+, Ca2+, Mn2+, Mg2+, and Co2+ activate the enzyme 1.6-1.8fold at a concentration of 5 mM); Corynebacterium glutamicum [Takusagawa 2001]
- Mn2+; Corynebacterium glutamicum [Takusagawa 2001]
- Mn2+ (Ba2+, Ca2+, Mn2+, Mg2+, and Co2+ activate the enzyme 1.6-1.8fold at a concentration of 5 mM); Corynebacterium glutamicum [Takusagawa 2001]
- Mn2+ (slight activation); Bacillus licheniformis [Xu 2016]
- Zn2+ (zinc binding enzyme); Pseudomonas aeruginosa [Liu 2018]

Activators (+):
- Ba2+, Ca2+, Mn2+, Mg2+ and Co2+ activate enzyme 1.6-1.8 fold at a concentration of 5 mM; Corynebacterium glutamicum [Takusagawa 2001]

Inhibitors (-):
- not inhibited by EDTA; Bacillus licheniformis [Xu 2016]
- slight inhibition of 10-20% by organic acids at concentrations of 5 mM: lactate, pyruvate, succinate, acetate and formate; Corynebacterium glutamicum [Takusagawa 2001]
- 2-mercaptoethanol (competitive inhibition; competitive inhibitor); Corynebacterium glutamicum [Takusagawa 2001]
- 2-mercaptoethanol (competitive. In crystal structure, the mercaptoethanol molecule is located in the catalytic cleft formed by residues Ser141, Ileu142, Ala143, Phe148, Tyr154, Pro184, Gly185, Ileu186, Met191, Trp192 and Ile195. These residues may also be involved in substrate recognition and in stereospecific redox reactions); Corynebacterium glutamicum [Otagiri 2010]
- acetate (slight inhibition at 5 mM); Corynebacterium glutamicum [Takusagawa 2001]
- Ag+ (strong inhibition); Bacillus licheniformis [Xu 2016]
- Al3+ (strong inhibition); Bacillus licheniformis [Xu 2016]
- Cu2+ (5 mM, 89% inhibition; 89% inhibition at 5 mM); Corynebacterium glutamicum [Takusagawa 2001]
- Cu2+ (strong inhibition); Bacillus licheniformis [Xu 2016]
- Fe3+ (strong inhibition); Bacillus licheniformis [Xu 2016]
- formate (slight inhibition at 5 mM); Corynebacterium glutamicum [Takusagawa 2001]
- Hg2+ (100% inhibition at 5 mM; 5 mM, 100% inhibition); Corynebacterium glutamicum [Takusagawa 2001]
- K+ (slight inhibition); Bacillus licheniformis [Xu 2016]
- Lactate (slight inhibition at 5 mM); Corynebacterium glutamicum [Takusagawa 2001]
- pyruvate (slight inhibition at 5 mM); Corynebacterium glutamicum [Takusagawa 2001]
- succinate (slight inhibition at 5 mM); Corynebacterium glutamicum [Takusagawa 2001]
- Zn2+ (slight inhibition); Bacillus licheniformis [Xu 2016]

Ki:
- 4.28 mM for 2-mercaptoethanol (Dixon plot); Corynebacterium glutamicum [Takusagawa 2001]
- 4.28 mM for 2-mercaptoethanol (pH 6.0); Corynebacterium glutamicum [Takusagawa 2001]
- 4.3 mM for 2-mercaptoethanol (pH 8.0, 37°C); Corynebacterium glutamicum [Otagiri 2010]

KM:
- 0.024 mM for (2S,3S)-butane-2,3-diol (pH 7.4, 30°C); Pseudomonas aeruginosa [Liu 2018]
- 0.07 mM for NAD+ (pH 10.5); Corynebacterium glutamicum [Takusagawa 2001]
- 0.07 mM for NAD+ (pH 6.0); Corynebacterium glutamicum [Takusagawa 2001]
- 0.1 mM for NADH (pH 6.0); Corynebacterium glutamicum [Takusagawa 2001]
- 0.22 mM for (S,S)-butane-2,3-diol (pH 10.5); Corynebacterium glutamicum [Takusagawa 2001]
- 0.22 mM for (S,S)-butane-2,3-diol (pH 6.0); Corynebacterium glutamicum [Takusagawa 2001]
- 0.44 mM for L-acetoin (pH 6.0); Corynebacterium glutamicum [Takusagawa 2001]
- 0.47 mM for (2S)-acetoin (at pH 10.0 and 30°C); Bacillus licheniformis [Xu 2016]
- 10.2 mM for (2S,3S)-butane-2,3-diol (pH 8.0, 25°C, recombinant mutant F212W); Klebsiella pneumoniae [Pu 2017]
- 10.86 mM for (2S,3S)-butane-2,3-diol (pH 8.0, 25°C, recombinant mutant N146Q); Klebsiella pneumoniae [Pu 2017]
- 23.95 mM for (2S,3S)-butane-2,3-diol (pH 8.0, 25°C, recombinant mutant F212S); Klebsiella pneumoniae [Pu 2017]
- 42.2 mM for (R,S)-acetoin (pH 7.0, 30°C); Mycobacterium sp. [Takeda 2014]
- 6.26 mM for (2S,3S)-butane-2,3-diol (pH 8.0, 25°C, recombinant wild-type enzyme); Klebsiella pneumoniae [Pu 2017]
- 7.25 mM for (R,R)-butane-2,3-diol (at pH 10.0 and 30°C); Bacillus licheniformis [Xu 2016]
- 7.45 mM for (2S,3S)-butane-2,3-diol (pH 8.0, 25°C, recombinant mutant F212Y); Klebsiella pneumoniae [Pu 2017]
- 72.4 mM for diacetyl (at pH 5.0 and 30°C); Bacillus licheniformis [Xu 2016]

kcat:
- 0.56 s-1 for (2S,3S)-butane-2,3-diol (pH 8.0, 25°C, recombinant mutant F212S); Klebsiella pneumoniae [Pu 2017]
- 0.56 s-1 for (2S,3S)-butane-2,3-diol (pH 8.0, 25°C, recombinant mutant F212W); Klebsiella pneumoniae [Pu 2017]
- 0.81 s-1 for (2S,3S)-butane-2,3-diol (pH 8.0, 25°C, recombinant mutant N146Q); Klebsiella pneumoniae [Pu 2017]
- 11.06 s-1 for (2S,3S)-butane-2,3-diol (pH 8.0, 25°C, recombinant mutant F212Y); Klebsiella pneumoniae [Pu 2017]
- 1222 s-1 for diacetyl (at pH 5.0 and 30°C); Bacillus licheniformis [Xu 2016]
- 202 s-1 for (2S)-acetoin (at pH 10.0 and 30°C); Bacillus licheniformis [Xu 2016]
- 3.51 s-1 for (2S,3S)-butane-2,3-diol (pH 8.0, 25°C, recombinant wild-type enzyme); Klebsiella pneumoniae [Pu 2017]
- 591 s-1 for (R,R)-butane-2,3-diol (at pH 10.0 and 30°C); Bacillus licheniformis [Xu 2016]
- 6 s-1 for (R,S)-acetoin (pH 7.0, 30°C); Mycobacterium sp. [Takeda 2014]

kcat/KM:
- 0.023 mM-1 s-1 for (2S,3S)-butane-2,3-diol (pH 8.0, 25°C, recombinant mutant F212S); Klebsiella pneumoniae [Pu 2017]
- 0.055 mM-1 s-1 for (2S,3S)-butane-2,3-diol (pH 8.0, 25°C, recombinant mutant F212W); Klebsiella pneumoniae [Pu 2017]
- 0.075 mM-1 s-1 for (2S,3S)-butane-2,3-diol (pH 8.0, 25°C, recombinant mutant N146Q); Klebsiella pneumoniae [Pu 2017]
- 0.1 mM-1 s-1 for (R,S)-acetoin (pH 7.0, 30°C); Mycobacterium sp. [Takeda 2014]
- 0.56 mM-1 s-1 for (2S,3S)-butane-2,3-diol (pH 8.0, 25°C, recombinant wild-type enzyme); Klebsiella pneumoniae [Pu 2017]
- 1.49 mM-1 s-1 for (2S,3S)-butane-2,3-diol (pH 8.0, 25°C, recombinant mutant F212Y); Klebsiella pneumoniae [Pu 2017]
- 16.9 mM-1 s-1 for diacetyl (at pH 5.0 and 30°C); Bacillus licheniformis [Xu 2016]
- 432 mM-1 s-1 for (2S)-acetoin (at pH 10.0 and 30°C); Bacillus licheniformis [Xu 2016]
- 81.5 mM-1 s-1 for (R,R)-butane-2,3-diol (at pH 10.0 and 30°C); Bacillus licheniformis [Xu 2016]

Specific activity:
- highest specific activities without glucose addition to culture medium, induction with 0.25 mg/ml isopropyl-beta-thiogalactopyranosid; Corynebacterium glutamicum [Ui 2001]
- 0.1 µmol/min/mg (substrate meso-2,3-butanediol, pH 8.0, 37°C); Corynebacterium glutamicum [Otagiri 2010]
- 0.194 µmol/min/mg (pH 7.4, 30°C, substrate butane-1,2-diol); Pseudomonas aeruginosa [Liu 2018]
- 0.44 µmol/min/mg (3% 2,3-butanediol as carbon source); Corynebacterium glutamicum [Ui 1984c]
- 0.516 µmol/min/mg (pH 7.4, 30°C, substrate 2-butanol); Pseudomonas aeruginosa [Liu 2018]
- 0.779 µmol/min/mg (pH 7.4, 30°C, substrate propane-1,2-diol); Pseudomonas aeruginosa [Liu 2018]
- 0.79 µmol/min/mg (1% glucose as carbon source); Corynebacterium glutamicum [Ui 1984c]
- 0.84 µmol/min/mg (pH 7.4, 30°C, substrate (2S,3S)-butane-2,3-diol); Pseudomonas aeruginosa [Liu 2018]
- 1.14 µmol/min/mg (recombinant enzyme, pH 8.0, 22°C); Serratia sp. T241 [Guo 2016]
- 1.51 µmol/min/mg (plasmid containing L-butanediol dehydrogenase gene); Corynebacterium glutamicum [Ui 2001]
- 1.671 µmol/min/mg (pH 7.4, 30°C, substrate n-butanal); Pseudomonas aeruginosa [Liu 2018]
- 1.837 µmol/min/mg (pH 7.4, 30°C, substrate 1-hydroxy-2-butanone); Pseudomonas aeruginosa [Liu 2018]
- 17 µmol/min/mg (plasmid containing tac promoter and L-butanediol dehydrogenase ORF); Corynebacterium glutamicum [Ui 2001]
- 18.6 µmol/min/mg (plasmid containing meso-butanediol dehydrogenase promoter region and L-butanediol dehydrogenase ORF); Corynebacterium glutamicum [Ui 2001]
- 2.8 µmol/min/mg; Corynebacterium glutamicum [Ui 1984b]
- 269 µmol/min/mg (purified recombinant enzyme, (2S,3S)-2,3-butanediol oxidation, pH 9.5, 25°C); Rhodococcus erythropolis [Wang 2014]
- 277.6 µmol/min/mg; Corynebacterium glutamicum [Takusagawa 2001]
- 3.238 µmol/min/mg (pH 7.4, 30°C, substrate rac acetoin); Pseudomonas aeruginosa [Liu 2018]
- 39 µmol/min/mg (at pH 7.4 and 30°C); Corynebacterium glutamicum [Wang 2013]
- 4.3 µmol/min/mg (substrate (2S,3S)-2,3-butanediol, pH 8.0, 37°C); Corynebacterium glutamicum [Otagiri 2010]
- 7.28 µmol/min/mg (pH 7.4, 30°C, substrate 2,3-pentanedione); Pseudomonas aeruginosa [Liu 2018]
- 8.286 µmol/min/mg (pH 7.4, 30°C, substrate diacetyl); Pseudomonas aeruginosa [Liu 2018]
- 8519 µmol/min/mg (purified recombinant enzyme, diacetyl reduction, pH 7.0, 30°C); Rhodococcus erythropolis [Wang 2014]

Function:
- identification of the the active tunnel of meso-2,3-BDH. The two short alpha-helices positioned away from the alpha4-helix possibly expose the hydrophobic ligand-binding cavity, gating the exit of product and cofactor from the activity pocket. AC binds in the active pocket including Ser139, Gln140, Ala141, Leu149, Tyr152, Gly183, Ile184, and Trp190. Residues Phe212 and Asn146 function as the key product-release sites. Three catalytic residues are Ser139, Tyr152, and Lys156. Docking study using the structure of meso-2,3-BDH (PDB ID 1GEG), molecular dynamics simulation; Klebsiella pneumoniae [Pu 2017]
- evolution (the enzyme belongs to the family of the short-chain dehydrogenase/reductases); Rhodococcus erythropolis [Wang 2014]
- evolution (the enzyme belongs to the short-chain dehydrogenases/reductases); Klebsiella pneumoniae [Pu 2017]
- malfunction (the amount of (2S,3S)-2,3-BD is highly reduced in a DELTAacoR mutant lacking the regulatory protein AcoR. The disruption of locus pa4148, encoding (2S,3S)-2,3-BDH, partially impairs the growth of this strain in (2S,3S)-2,3-BD but does not affect its growth in (2R,3R)-2,3-BD and meso-2,3-BD. The complementation of the pa4148 mutant strain with its gene successfully restores the growth ability. The DELTApa4148 PAO1 strain can grow in racemic acetoin, indicating that (2S,3S)-2,3-BDH contributes to 2,3-BD utilization by converting 2,3-BD into acetoin); Pseudomonas aeruginosa [Liu 2018]
- metabolism (2,3-butanediol (2,3-BD) exists in three stereoisomeric forms: (2R,3R)-2,3-BD, meso-2,3-BD and (2S,3S)-2,3-BD. All three stereoisomers are transformed into acetoin by (2R,3R)-2,3-butanediol dehydrogenase (BDH) or (2S,3S)-2,3-BDH. Acetoin is cleaved to form acetyl-CoA and acetaldehyde by acetoin dehydrogenase enzyme system (AoDH ES). Genes encoding (2R,3R)-2,3-BDH, (2S,3S)-2,3-BDH and the E1 and E2 components of AoDH ES are identified as part of a 2,3-BD utilization operon. In addition, the regulatory protein AcoR promotes the expression of this operon using acetaldehyde, a cleavage product of acetoin, as its direct effector. Proposed model for 2,3-BD utilization in Pseudomonas aeruginosa strain PAO1 in downstream catabolic pathways, overview. Genes pa4148, pa4149, pa4150, pa4151, pa4152 and pa4153 comprise an operon responsible for 2,3-BD utilization, mutational analysis. Acetaldehyde is the direct inducer of the 2,3-BD utilization operon); Pseudomonas aeruginosa [Liu 2018]
- metabolism (the proposed pathway from glucose to 2,3-butanediol in Paenibacillus brasilensis involves the enzyme, overview); Paenibacillus brasilensis [Dias 2018]
- physiological function (2,3-butanediol (2,3-BD) is a primary microbial metabolite that enhances the virulence of Pseudomonas aeruginosa and alters the lung microbiome. 2,3-BD exists in three stereoisomeric forms: (2R,3R)-2,3-BD, meso-2,3-BD and (2S,3S)-2,3-BD); Pseudomonas aeruginosa [Liu 2018]
- physiological function (besides encoding diacetyl reductase, the butA gene is also responsible for the expression of S-2,3-butanediol dehydrogenase, which may direct the pathway for production of S,S-2,3-BDO and meso-2,3-BDO); Paenibacillus brasilensis [Dias 2018]
- physiological function (deletion of BDH1 results in an accumulation of acetoin and a diminution of 2,3-butanediol in two Saccharomyces cerevisiae strains under two different growth conditions); Saccharomyces cerevisiae [Gonzalez 2010]
- physiological function (the meso-2,3-butanediol dehydrogenase (meso-2,3-BDH) catalyzes NAD+-dependent conversion of meso-2,3-butanediol to acetoin (AC), a crucial external energy storage molecule in fermentive bacteria. The interconversion between (3R)-AC and meso-2,3-BD or (3S)-AC and (2S,3S)-2,3-BD is catalyzed by meso-2,3-butanediol dehydrogenase (meso-2,3-BDH)); Klebsiella pneumoniae [Pu 2017]

References:
[Ui 1984a] Ui, S.; Matsuyama, N.; Masuda, H.; Muraki, H. Mechanism for the formation of 2,3-butanediol stereoisomers in Klebsiella pneumoniae (1984), J. Ferment. Technol., 62, 551-559.
[Ui 1984b] Ui, S.; Masuda, H.; Muraki, H. Separation and quantitation of 2,3-butanediol isomers ((-), (+), and meso) by a combined use of enzyme and gas chromatography (1984), Agric. Biol. Chem., 48, 2837-2838.
[Ui 1984c] Ui, S.; Masuda, H.; Muraki, H. Laboratory-scale production of acetoin isomers (D(-) and L(+)) by bacterial fermentation (1984), J. Ferment. Technol., 62, 151-156.
[Voloch 1983] Voloch, M.; Ladisch, M.R.; Rodwell, V.W.; Tsao, G.T. Reduction of acetoin to 2,3-butanediol in Klebsiella pneumoniae: a new model (1983), Biotechnol. Bioeng., 25, 173-183.
[Taylor 1960] Taylor, M.B.; Juni, E. Stereoisomeric specificities of 2,3-butanediol dehydrogenase (1960), Biochim. Biophys. Acta, 39, 448-457.
[Ui 2001] Ui, S.; Takusagawa, Y.; Ohtsuki, T.; Mimura, A.; Ohkuma, M.; Kudo, T. Stereochemical applications of the expression of the L-2,3-butanediol dehydrogenase gene in Escherichia coli (2001), Lett. Appl. Microbiol., 32, 93-98.
[Otagiri 2001] Otagiri, M.; Kurisu, G.; Ui, S.; Ohkuma, M.; Kudo, T.; Kusunoki, M. Crystallization and preliminary x-ray studies of L-(+)-2,3-butanediol dehydrogenase from Brevibacterium saccharolyticum C-1012 (2001), Protein Pept. Lett., 8, 57-61.
[Takusagawa 2001] Takusagawa, Y.; Otagiri, M.; Ui, S.; Ohtsuki, T.; Mimura, A.; Ohkuma, M.; Kudo, T. Purification and characterization of L-2,3-butanediol dehydrogenase of Brevibacterium saccharolyticum C-1012 expressed in Escherichia coli (2001), Biosci. Biotechnol. Biochem., 65, 1876-1878.
[Gonzalez 2010] Gonzalez, E.; Fernandez, M.R.; Marco, D.; Calam, E.; Sumoy, L.; Pares, X.; Dequin, S.; Biosca, J.A. Role of Saccharomyces cerevisiae oxidoreductases Bdh1p and Ara1p in the metabolism of acetoin and 2,3-butanediol (2010), Appl. Environ. Microbiol., 76, 670-679.
[Otagiri 2010] Otagiri, M.; Ui, S.; Takusagawa, Y.; Ohtsuki, T.; Kurisu, G.; Kusunoki, M. Structural basis for chiral substrate recognition by two 2,3-butanediol dehydrogenases (2010), FEBS Lett., 584, 219-223.
[Wang 2014] Wang, Z.; Song, Q.; Yu, M.; Wang, Y.; Xiong, B.; Zhang, Y.; Zheng, J.; Ying, X. Characterization of a stereospecific acetoin(diacetyl) reductase from Rhodococcus erythropolis WZ010 and its application for the synthesis of (2S,3S)-2,3-butanediol (2014), Appl. Microbiol. Biotechnol., 98, 641-650.
[Shimegi 2014] Shimegi, T.; Ooyama, T.; Ohtsuki, T.; Kurisu, G.; Kusunoki, M.; Ui, S. Crystallization and preliminary X-ray diffraction analysis of domain-chimeric L-(2S,3S)-butanediol dehydrogenase (2014), Acta Crystallogr. Sect. F, 70, 461-463.
[Xu 2016] Xu, G.C.; Bian, Y.Q.; Han, R.Z.; Dong, J.J.; Ni, Y. Cloning, expression, and characterization of budC gene encoding meso-2,3-butanediol dehydrogenase from Bacillus licheniformis (2016), Appl. Biochem. Biotechnol., 178, 604-617.
[Jojima 2015] Jojima, T.; Igari, T.; Moteki, Y.; Suda, M.; Yukawa, H.; Inui, M. Promiscuous activity of (S,S)-butanediol dehydrogenase is responsible for glycerol production from 1,3-dihydroxyacetone in Corynebacterium glutamicum under oxygen-deprived conditions (2015), Appl. Microbiol. Biotechnol., 99, 1427-1433.
[Takeda 2014] Takeda, M.; Anamizu, S.; Motomatsu, S.; Chen, X.; Thapa Chhetri, R. Identification and characterization of a mycobacterial NAD+-dependent alcohol dehydrogenase with superior reduction of diacetyl to (S)-acetoin (2014), Biosci. Biotechnol. Biochem., 78, 1879-1886.
[Shimegi 2015] Shimegi, T.; Mochizuki, K.; Oyama, T.; Ohtsuki, T.; Kusunoki, M.; Ui, S. Modification of chimeric (2S, 3S)-butanediol dehydrogenase based on structural information (2015), Protein Pept. Lett., 22, 226-233.
[Wang 2013] Wang, Y.; Li, L.; Ma, C.; Gao, C.; Tao, F.; Xu, P. Engineering of cofactor regeneration enhances (2S,3S)-2,3-butanediol production from diacetyl (2013), Sci. Rep., 3, 2643.
[Guo 2016] Guo, Z.; Zhao, X.; He, Y.; Yang, T.; Gao, H.; Li, G.; Chen, F.; Sun, M.; Lee, J.K.; Zhang, L. Efficient (3R)-acetoin production from meso-2,3-butanediol using a new whole-cell biocatalyst with co-expression of meso-2,3-butanediol dehydrogenase, NADH oxidase and Vitreoscilla hemoglobin (2016), J. Microbiol. Biotechnol., 27, 92-100 .
[Liu 2018] Liu, Q.; Liu, Y.; Kang, Z.; Xiao, D.; Gao, C.; Xu, P.; Ma, C. 2,3-Butanediol catabolism in Pseudomonas aeruginosa PAO1 (2018), Environ. Microbiol., 20, 3927-3940 .
[Dias 2018] Dias, B.D.C.; Lima, M.E.D.N.V.; Vollu, R.E.; da Mota, F.F.; da Silva, A.J.R.; de Castro, A.M.; Freire, D.M.G.; Seldin, L. 2,3-Butanediol production by the non-pathogenic bacterium Paenibacillus brasilensis (2018), Appl. Microbiol. Biotechnol., 102, 8773-8782 .
[Pu 2017] Pu, Z.; Ji, F.; Wang, J.; Zhang, Y.; Sun, W.; Bao, Y. Rational design of meso-2,3-butanediol dehydrogenase by molecular dynamics simulation and experimental evaluations (2017), FEBS Lett., 591, 3402-3413 .